Tepraloxydim
KEGG compound C18540

## Properties
  Formula: C17H24ClNO4
  Exact mass: 341.1394
  Mol weight: 341.8298

## Classification
  Pesticides > Pesticides > Herbicides > Cyclohexene oxime herbicides

## Cross-references
  CAS: 149979-41-9
  PubChem: 124489214
  ChEBI: 81816
